Organism: Helicobacter pylori (strain J99 / ATCC 700824) (Campylobacter pylori J99)

Sub-pathway: pyridoxine 5'-phosphate from D-erythrose 4-phosphate
Step 4 of 5: 4-hydroxythreonine-4-phosphate dehydrogenase, gene pdxA (jhp_1490), UniProt Q9ZJ28, EC 1.1.1.262
  4-(phosphooxy)-L-threonine + NAD(+) = 3-amino-2-oxopropyl phosphate + CO2 + NADH [RHEA:32275]
  Cofactors: Zn(2+), Mg(2+), Co(2+)
  Location: Cytoplasm
  Function: Catalyzes the NAD(P)-dependent oxidation of 4-(phosphooxy)-L-threonine (HTP) into 2-amino-3-oxo-4-(phosphooxy)butyric acid which spontaneously decarboxylates to form 3-amino-2-oxopropyl phosphate (AHAP).
  Evidence for the pathway: by sequence model
Step 5 of 5: Pyridoxine 5'-phosphate synthase, gene pdxJ (jhp_1489), UniProt Q9ZJ29, EC 2.6.99.2
  3-amino-2-oxopropyl phosphate + 1-deoxy-D-xylulose 5-phosphate = pyridoxine 5'-phosphate + phosphate + 2 H2O + H(+) [RHEA:15265]
  Location: Cytoplasm
  Evidence for the pathway: by sequence model

Pathway: pyridoxine 5'-phosphate biosynthesis (cofactor biosynthesis) in Helicobacter pylori (strain J99 / ATCC 700824) (Campylobacter pylori J99).
